 NadR DNA-binding transcriptional repressor and NMN adenylyltransferase (Transcriptional regulator nadR, nadR, UniProt P27278)

Organism: Escherichia coli K-12
EC: 2.7.7.1; 2.7.1.22
Copies in the complex: 4

Function:
Involved in negative regulation of transcription, DNA-dependent. NadR is bifunctional; it interacts with pnuC at low internal NAD levels, permitting transport of NMN intact into the cell. As NAD levels increase within the cell, the affinity of nadR for the operator regions of nadA, nadB, and pncB increases, repressing the transcription of these genes.

Reactions catalysed:
Nicotinamide riboside + Adenosine triphosphate => Adenosine diphosphate + Hydrogen Ion + β-nicotinamide D-ribonucleotide
β-nicotinamide D-ribonucleotide + Adenosine triphosphate + Hydrogen Ion => Pyrophosphate + NAD